# CLU
Type: protein
Organism: Homo sapiens
Identifier: P10909
Protein name: Clusterin

Targets:
CLU up-regulates the quantity of LRP2 by binding. PMID 32332780
CLU up-regulates the activity of SCF-betaTRCP (complex) by binding. PMID 20068069
CLU destabilizes COMMD1 by binding. PMID 20068069
CLU destabilizes IKBKB by binding. PMID 20068069